Organism: Edwardsiella tarda EIB202
Source: RegPrecise 3
Regulator type: Transcription factor
Regulation mode: repressor
Size: 9 genes in 4 operons
Method: comparative genomics reconstruction; positions are relative to the first gene's start codon

Regulated operons:
- glpD. Site: TGCTCGAAAACGAACA at -47 (score 5.3). Genes: glpD (ETAE_3312): aerobic glycerol-3-phosphate dehydrogenase.
- glpT-glpQ. Site: CGCTCGAAAATGAAAA at -153 (score 4.6). Genes: glpT (ETAE_3116): glycerol-3-phosphate transporter; glpQ (ETAE_3117): glycerophosphoryl diester phosphodiesterase.
- glpA-glpB-glpC. Site: TGCTCCTTATCAAACA at -77 (score 4.8). Genes: glpA (ETAE_3115): anaerobic glycerol-3-phosphate dehydrogenase subunit A; glpB (ETAE_3114): anaerobic glycerol-3-phosphate dehydrogenase subunit B; glpC (ETAE_3113): anaerobic glycerol-3-phosphate dehydrogenase subunit C.
- glpF-glpK-glpX. Site: CGCTCGTTAACGATAA at -93 (score 5). Genes: glpF (ETAE_3441): glycerol uptake facilitator protein; glpK (ETAE_3442): glycerol kinase; glpX (ETAE_3443): fructose 1,6-bisphosphatase II.

Regulon: GlpR regulon
Biological process: Glycerol utilization
Effector: Glycerol 3-phosphate
Regulator family: DeoR
Regulator locus tag: ETAE_3313
Regulog: GlpR - Enterobacteriales
